MNXR200040: reaction in the MetaNetX namespace

Reaction: (12S)-hydroxy-(5Z,8Z,10E,14Z)-eicosatetraenoate + NADP(+) = H(+) + 12-oxo-(5Z,8Z,10E,14Z)-eicosatetraenoate + NADPH
Mass and charge balanced.
Compounds:
- (12S)-hydroxy-(5Z,8Z,10E,14Z)-eicosatetraenoate (MNXM1368131; chebi:90680), C20H31O3, charge -1, SMILES CCCCC/C=C\C[C@H](O)/C=C/C=C\C/C=C\CCCC(=O)[O-]
- NADP(+) (MNXM5; chebi:58349), C21H25N7O17P3, charge -3, SMILES NC(=O)C1=CC=C[N+]([C@@H]2O[C@H](COP(=O)([O-])OP(=O)([O-])OC[C@H]3O[C@@H](N4C=NC5=C4N=CN=C5N)[C@H](OP(=O)([O-])[O-])[C@@H]3O)[C@@H](O)[C@H]2O)=C1
- H(+) (MNXM1; mnx:PROTON), H, charge 1, SMILES [H+]
- 12-oxo-(5Z,8Z,10E,14Z)-eicosatetraenoate (MNXM33281; chebi:75231), C20H29O3, charge -1, SMILES CCCCC/C=C\CC(=O)/C=C/C=C\C/C=C\CCCC(=O)[O-]
- NADPH (MNXM738702; chebi:57783), C21H26N7O17P3, charge -4, SMILES NC(=O)C1=CN([C@@H]2O[C@H](COP(=O)([O-])OP(=O)([O-])OC[C@H]3O[C@@H](N4C=NC5=C4N=CN=C5N)[C@H](OP(=O)([O-])[O-])[C@@H]3O)[C@@H](O)[C@H]2O)C=CC1
EC numbers: 1.1.1

The same reaction in each source database:
- MetaCyc RXN-23432: 12(S)-HETE + NADP+ => 12-oxo-ETE + NADPH + H+
